# glutaminase
EC 3.5.1.2
Class: Hydrolases > Acting on carbon-nitrogen bonds, other than peptide bonds > In linear amides
Systematic name: L-glutamine amidohydrolase
Also called: glutaminase I; L-glutaminase; glutamine aminohydrolase

Reaction:
- L-glutamine + H2O = L-glutamate + NH3

Reactions in KEGG:
- L-Glutamine + H2O <=> L-Glutamate + Ammonia (R00256)
- Amide + H2O <=> Carboxylate + Ammonia (R06134)
- D-Glutamine + H2O <=> D-Glutamate + Ammonia (R01579)

Substrates:
- L-glutamine; H2O

Products:
- L-glutamate; NH3

Pathways:
- Arginine biosynthesis (map00220)
- Alanine, aspartate and glutamate metabolism (map00250)
- D-Amino acid metabolism (map00470)
- Metabolic pathways (map01100)
- Biosynthesis of secondary metabolites (map01110)

Orthologs:
- glutaminase (glsA, GLS, K01425): human GLS2, GLS; E. coli glsA, glsB
- phosphoribosylformylglycinamidine synthase subunit PurQ / glutaminase (purQ, K23265)

History:
- EC 3.5.1.2 created 1961

References:
- Kung HF and Wagner C. Gamma-glutamylmethylamide. A new intermediate in the metabolism of methylamine. J Biol Chem 244:4136-40 (1969) PMID:5800436
- Roberts E. Glutaminase. In: Boyer PD, Lardy H, Myrback K (eds). The Enzymes. 2nd ed. Vol. 4. New York: Academic Press; 1960. p. 285-300.
